EC 2.7.8.24: phosphatidylcholine synthase (BRENDA)
BRENDA pathways: phosphatidylethanolamine bioynthesis
KEGG pathways: Biosynthesis of secondary metabolites; Glycerophospholipid metabolism
MetaCyc pathways: phosphatidylcholine biosynthesis VI

Protein:
- Agrobacterium tumefaciens, Borreliella burgdorferi, Bradyrhizobium japonicum, Legionella pneumophila, Mesorhizobium loti, Pseudomonas aeruginosa, Rhizobium leguminosarum, Sinorhizobium meliloti, Agrobacterium tumefaciens C58 / ATCC 33970, Bacillus subtilis, Brucella abortus, Brucella melitensis, Escherichia coli, Pseudomonas putida, Pseudomonas putida KT 2240, Pseudomonas putida A ATCC 12633 [Martinez-Morales 2003, Wessel 2006, Geiger 2013, Boeris 2012]
- PAO1; Pseudomonas aeruginosa [Wilderman 2002]
- Philadelphia-1 strain Lp02 derivatives; Legionella pneumophila [Conover 2008]
- Rhizobium; Sinorhizobium meliloti [De Rudder 1999]
- pcs (A9CIM3); Agrobacterium tumefaciens, Agrobacterium tumefaciens C58 / ATCC 33970 [Aktas 2014]
- pcs (D0B707); Brucella melitensis [Martinez-Morales 2003]
- pcs (E9NR86); Pseudomonas sp., Pseudomonas sp. 593 [He 2011]
- pcs (O51265); Borreliella burgdorferi [Wang 2004]
- pcs (Q9HXE9); Pseudomonas aeruginosa [Geiger 2013]
- pcs (Q9KJY8); Sinorhizobium meliloti [Sohlenkamp 2000, Solis-Oviedo 2012]
- pcsA (D5KX81); Legionella bozemanae, Legionella bozemanae ATCC 33217 [Palusinska-Szysz 2011]
- pcsA (S4X5L9) (gene pcsA); Fluoribacter dumoffii [Palusinska-Szysz 2014]

Reaction and mechanism:
- CDP-diacylglycerol + choline = CMP + phosphatidylcholine (the enzyme reaction follows a reversible two-step reaction: in a first choline- and manganese-independent reaction, CDP-diacylglycerol is hydrolyzed releasing a CMP molecule. The resulting phosphatidyl intermediate reacts with choline in a second manganese-dependent step to form phosphatidylcholine); Agrobacterium tumefaciens [Aktas 2014]

Natural substrates and products:
- no activity with gamma-butyrobetaine, betaine, and carnitine instead of choline; Agrobacterium tumefaciens, Agrobacterium tumefaciens C58 / ATCC 33970 [Aktas 2014]
- CDP-diacylglycerol + choline -> CMP + phosphatidylcholine (enzyme of the phosphatidylcholine synthase pathway); Sinorhizobium meliloti, Bradyrhizobium japonicum, Pseudomonas aeruginosa, Legionella pneumophila, Agrobacterium tumefaciens, Rhizobium leguminosarum, Mesorhizobium loti, Borreliella burgdorferi, Brucella melitensis [Martinez-Morales 2003]
- CDP-diacylglycerol + choline -> CMP + phosphatidylcholine (phosphatidylcholine synthesis important for functionality of Dot/Icm translocator (formation of replicative vacuole), binding to macrophages, sufficient level of flagellin protein (linked to bacterial cytotoxicity, cellular adhesion)); Legionella pneumophila [Conover 2008]
- CDP-diacylglycerol + choline -> CMP + phosphatidylcholine (second bacterial pathway for phosphatidylcholine biosynthesis); Sinorhizobium meliloti [De Rudder 1999, Sohlenkamp 2000]
- CDP-diacylglycerol + choline -> CMP + phosphatidylcholine (the phosphatidylcholine synthase gene is solely responsible for the ability of the organism to synthesize phosphatidylcholine); Pseudomonas aeruginosa [Wilderman 2002]
- CDP-diacylglycerol + choline <=> CMP + phosphatidylcholine; Agrobacterium tumefaciens, Agrobacterium tumefaciens C58 / ATCC 33970 [Aktas 2014]
- CDP-diacylglycerol + choline <=> CMP + phosphatidylcholine (the enzyme utilizes exogenous choline for phosphatidylcholine synthesis); Fluoribacter dumoffii [Palusinska-Szysz 2014]

Substrates and products:
- the enzyme exhibits broad substrate specificity towards choline derivatives. The presence of CDP-diacylglycerol and manganese is a prerequisite for cooperative binding of choline. No activity with gamma-butyrobetaine, betaine, and carnitine instead of choline; Agrobacterium tumefaciens, Agrobacterium tumefaciens C58 / ATCC 33970 [Aktas 2014]
- CDP-diacylglycerol + choline -> CMP + phosphatidylcholine; Sinorhizobium meliloti, Bradyrhizobium japonicum, Pseudomonas aeruginosa, Legionella pneumophila, Agrobacterium tumefaciens, Rhizobium leguminosarum, Mesorhizobium loti, Borreliella burgdorferi, Brucella melitensis, Bacillus subtilis, Escherichia coli, Pseudomonas putida, Brucella abortus, Pseudomonas putida KT 2240, Pseudomonas sp., Pseudomonas sp. 593, Legionella bozemanae, Legionella bozemanae ATCC 33217, Pseudomonas putida A ATCC 12633 [Martinez-Morales 2003, Wang 2004, Solis-Oviedo 2012, Geiger 2013, He 2011, Palusinska-Szysz 2011, Boeris 2012]
- CDP-diacylglycerol + choline -> CMP + phosphatidylcholine (overexpression of PcsA complements low phosphatidylcholine levels in membrane of mutant strain lacking PcsA or lacking both PcsA and PmtA (phospholipid N-methyltransferase); product: lipid analysis by thin-layer chromatography); Legionella pneumophila [Conover 2008]
- CDP-diacylglycerol + choline <=> CMP + phosphatidylcholine; Fluoribacter dumoffii [Palusinska-Szysz 2014]
- CDP-diacylglycerol + choline <=> CMP + phosphatidylcholine (phosphatidylcholine formation by enzyme Pcs is reversible and proceeds via two successive reactions); Agrobacterium tumefaciens, Agrobacterium tumefaciens C58 / ATCC 33970 [Aktas 2014]

Metals and ions:
- Mg2+ (20fold less effective than Mn2+); Sinorhizobium meliloti [De Rudder 1999]
- Mg2+ (requires the presence of bivalent cations such as Mg2+ or Mn2+ for its function, with Mn2+ being much more efficient (more than 20fold higher activity) than Mg2+); Sinorhizobium meliloti, Bacillus subtilis, Escherichia coli, Pseudomonas putida, Brucella abortus, Agrobacterium tumefaciens, Brucella melitensis, Pseudomonas aeruginosa [Geiger 2013]
- Mn2+ (optimal activation at 10 mM, more effective than Mg2+); Sinorhizobium meliloti [De Rudder 1999]
- Mn2+ (required for activity); Agrobacterium tumefaciens [Aktas 2014]
- Mn2+ (requires the presence of bivalent cations such as Mg2+ or Mn2+ for its function, with Mn2+ being much more efficient (more than 20fold higher activity) than Mg2+. At 10 mM Mn2+ maximal activity is reached); Sinorhizobium meliloti, Bacillus subtilis, Escherichia coli, Pseudomonas putida, Brucella abortus, Agrobacterium tumefaciens, Brucella melitensis, Pseudomonas aeruginosa [Geiger 2013]

Activators (+):
- Triton X-100 (optimal activation at 0.2%, w/v); Sinorhizobium meliloti [De Rudder 1999]

Inhibitors (-):
- carnitine (inhibits the enzyme's activity in vitro); Agrobacterium tumefaciens [Aktas 2014]
- Triton X-100 (inhibitory at higher concentrations); Sinorhizobium meliloti [De Rudder 1999]

KM:
- choline-binding by the enzyme is cooperative; Agrobacterium tumefaciens [Aktas 2014]

Function:
- cytoplasmic loop between the second and third membrane helix contains the majority of the conserved amino acids of a CDP-alcohol phosphotransferase motif (DGX2ARX12GX3DX3D), crucial role of this motif in choline binding and enzyme activity; Agrobacterium tumefaciens [Aktas 2014]
- malfunction (a deletion mutant is much more sensitive than the wild type strain when challenged with Al3+ and tetradecyltrimethylammonium bromide, and shows a significant loss of viability); Pseudomonas putida [Boeris 2012]
- metabolism (the enzyme is responsible for the synthesis of phosphatidylcholine, which acts as a temporary reservoir for Al3+); Pseudomonas putida [Boeris 2012]
- metabolism (the phosphatidylcholine synthase pathway is the primary pathway for synthesis of phosphatidylcholine in Legionelly dumoffii. Choline is condensed directly with CDP-diacylglyceride to form phosphatidylcholine in a reaction catalyzed by a bacterium-specific Pcs enzyme); Fluoribacter dumoffii [Palusinska-Szysz 2014]
- physiological function (phosphatidylcholine, produced by the enzyme, is essential for the expression of virulence-related genes that is controlled by the two-component system VirA/G); Agrobacterium tumefaciens [Aktas 2014]
- physiological function (the enzyme synthesizes phosphatidylcholine, a membrane-forming phospholipid, via the phosphatidylcholine synthase pathway, Pcs. Structurally different PC species are distributed in the outer and inner membranes); Fluoribacter dumoffii [Palusinska-Szysz 2014]

Localisation:
- membrane; Agrobacterium tumefaciens [Wessel 2006]
- membrane (a transmembrane protein); Sinorhizobium meliloti [Solis-Oviedo 2012]
- membrane (an integral membrane protein); Sinorhizobium meliloti, Bacillus subtilis, Escherichia coli, Pseudomonas putida, Brucella abortus, Agrobacterium tumefaciens, Brucella melitensis, Pseudomonas aeruginosa [Geiger 2013]
- membrane (localization of phosphatidylcholine in the outer and inner membranes by LC/ESI-MS analysis); Fluoribacter dumoffii [Palusinska-Szysz 2014]
- membrane (the enzyme is an integral membrane protein, that consists of eight transmembrane segments with its N- and C-termini located in the cytoplasm, membrane topology of the enzyme, reaction mechanism, overview); Agrobacterium tumefaciens [Aktas 2014]

Source tissue:
- cell culture; Sinorhizobium meliloti [De Rudder 1999, Sohlenkamp 2000]

Variants:
- D100A (site-directed mutagenesis, the mutant shows reduced activity compared to the wild-type enzyme); Agrobacterium tumefaciens [Aktas 2014]
- D104A (site-directed mutagenesis, inactive mutant); Agrobacterium tumefaciens [Aktas 2014]
- D56A (inactive); Sinorhizobium meliloti [Solis-Oviedo 2012]
- D56E (inactive); Sinorhizobium meliloti [Solis-Oviedo 2012]
- D56N (inactive); Sinorhizobium meliloti [Solis-Oviedo 2012]
- D59A (inactive); Sinorhizobium meliloti [Solis-Oviedo 2012]
- D59E (inactive); Sinorhizobium meliloti [Solis-Oviedo 2012]
- D59N (inactive); Sinorhizobium meliloti [Solis-Oviedo 2012]
- D78A (site-directed mutagenesis, almost inactive mutant); Agrobacterium tumefaciens [Aktas 2014]
- D81A (inactive); Sinorhizobium meliloti [Solis-Oviedo 2012]
- D81E (the mutant shows 14% of wild type activity); Sinorhizobium meliloti [Solis-Oviedo 2012]
- D81N (the mutant shows 21% of wild type activity); Sinorhizobium meliloti [Solis-Oviedo 2012]
- D85A (inactive); Sinorhizobium meliloti [Solis-Oviedo 2012]
- D85E (inactive); Sinorhizobium meliloti [Solis-Oviedo 2012]
- D85N (inactive); Sinorhizobium meliloti [Solis-Oviedo 2012]
- G229D (inactive); Sinorhizobium meliloti [Solis-Oviedo 2012]
- G60A (inactive); Sinorhizobium meliloti [Solis-Oviedo 2012]
- G77A (inactive); Sinorhizobium meliloti [Solis-Oviedo 2012]
- G77D (inactive); Sinorhizobium meliloti [Solis-Oviedo 2012]
- G79A (site-directed mutagenesis, the mutant shows reduced activity compared to the wild-type enzyme); Agrobacterium tumefaciens [Aktas 2014]
- G96A (site-directed mutagenesis, the mutant shows activity similar to the wild-type enzyme); Agrobacterium tumefaciens [Aktas 2014]
- H20A (inactive); Sinorhizobium meliloti [Solis-Oviedo 2012]
- H20L (the mutant shows 62% of wild type activity); Sinorhizobium meliloti [Solis-Oviedo 2012]
- L72A (the mutant shows 46% of wild type activity); Sinorhizobium meliloti [Solis-Oviedo 2012]
- L72R (inactive); Sinorhizobium meliloti [Solis-Oviedo 2012]
- L80A (the mutant shows 85% of wild type activity); Sinorhizobium meliloti [Solis-Oviedo 2012]
- R64A (the mutant shows 67% of wild type activity); Sinorhizobium meliloti [Solis-Oviedo 2012]
- R83A (site-directed mutagenesis, the mutant shows activity similar to the wild-type enzyme); Agrobacterium tumefaciens [Aktas 2014]
- T23A (inactive); Sinorhizobium meliloti [Solis-Oviedo 2012]
- T23S (the mutant shows 67% of wild type activity); Sinorhizobium meliloti [Solis-Oviedo 2012]
- V83A (the mutant shows 39% of wild type activity); Sinorhizobium meliloti [Solis-Oviedo 2012]
- W142A (inactive); Sinorhizobium meliloti [Solis-Oviedo 2012]
- Y123A (the mutant shows less than 20% of wild type activity); Sinorhizobium meliloti [Solis-Oviedo 2012]
- Y86A (inactive); Sinorhizobium meliloti [Solis-Oviedo 2012]
- Y89A (inactive); Sinorhizobium meliloti [Solis-Oviedo 2012]

Subunits:
- oligomer (x * 23000-30000, SDS-PAGE and sequence calculation, the enzyme forms stable oligomers); Agrobacterium tumefaciens [Aktas 2014]

Molecular weight:
- 400000 Da (His6-tagged recombinant enzyme, gel filtration); Agrobacterium tumefaciens [Aktas 2014]

pH optimum:
- 8; Sinorhizobium meliloti, Bacillus subtilis, Escherichia coli, Pseudomonas putida, Brucella abortus, Agrobacterium tumefaciens, Brucella melitensis, Pseudomonas aeruginosa [De Rudder 1999, Geiger 2013]

Organic solvents:
- Triton X-100 (the presence of Triton X-100 is required in order to detect enzyme activity. 0.2% (w/v) Triton X-100 gives maximal enzyme activity); Sinorhizobium meliloti, Bacillus subtilis, Escherichia coli, Pseudomonas putida, Brucella abortus, Agrobacterium tumefaciens, Brucella melitensis, Pseudomonas aeruginosa [Geiger 2013]

Cloning:
- cloned into the expression vector pET21b to form the recombinant plasmid pET125, expression in Escherichia coli BL21; Borreliella burgdorferi [Wang 2004]
- expressed in Escherichia coli BL21(DE3) pLysS cells; Pseudomonas sp. [He 2011]
- expressed in Escherichia coli BL21(DE3).pLysS cells; Sinorhizobium meliloti [Solis-Oviedo 2012]
- expressed in Escherichia coli BL21(DE3)/pLysS cells; Pseudomonas putida [Boeris 2012]
- expressed in Escherichia coli DH5alpha cells; Legionella bozemanae [Palusinska-Szysz 2011]
- expression in Escherichia coli; Pseudomonas aeruginosa, Sinorhizobium meliloti, Legionella pneumophila, Mesorhizobium loti, Borreliella burgdorferi, Brucella melitensis [Wilderman 2002, Martinez-Morales 2003]
- from plasmid pGC41 in pGC36 for functional complementation in bacterial mutants lacking endogenous PcsA; Legionella pneumophila [Conover 2008]
- gene pcsA, DNA and amino acid sequence determination and analysis; Fluoribacter dumoffii [Palusinska-Szysz 2014]
- recombinant expression of C-terminally His6-tagged enzyme in Escherichia coli, recombinant expression of His6-tagged enzyme mutants in Escherichia coli strain C41 (DE3); Agrobacterium tumefaciens [Aktas 2014]

Purification:
- recombinant C-terminally His6-tagged enzyme from Escherichia coli by nickel affinity chromatography, recombinant His6-tagged enzyme mutants from Escherichia coli strain C41 (DE3); Agrobacterium tumefaciens [Aktas 2014]

Application:
- since choline is not a biosynthetic product of prokaryotes, the Pcs pathway is probably a direct sensor of environmental conditions, using choline availability as an indicator of the status of the location in which the bacterium is found; Fluoribacter dumoffii [Palusinska-Szysz 2014]
- analysis (since choline is not a biosynthetic product of prokaryotes, the Pcs pathway is probably a direct sensor of environmental conditions, using choline availability as an indicator of the status of the location in which the bacterium is found); Fluoribacter dumoffii [Palusinska-Szysz 2014]

Names used:
- PC synthase; Agrobacterium tumefaciens [Wessel 2006, Aktas 2014]
- PCS; Sinorhizobium meliloti, Bradyrhizobium japonicum, Pseudomonas aeruginosa, Legionella pneumophila, Agrobacterium tumefaciens, Rhizobium leguminosarum, Mesorhizobium loti, Borreliella burgdorferi, Brucella melitensis, Bacillus subtilis, Escherichia coli, Pseudomonas putida, Brucella abortus, Pseudomonas sp., Legionella bozemanae [Martinez-Morales 2003, Wessel 2006, Solis-Oviedo 2012, Geiger 2013, He 2011, Palusinska-Szysz 2011, Boeris 2012, Aktas 2014]
- PcsA; Legionella pneumophila, Fluoribacter dumoffii [Conover 2008, Palusinska-Szysz 2014]
- PcsA (lidK/pcsA gene product); Legionella pneumophila [Conover 2008]
- phosphatidylcholine synthase; Sinorhizobium meliloti, Bradyrhizobium japonicum, Pseudomonas aeruginosa, Legionella pneumophila, Agrobacterium tumefaciens, Rhizobium leguminosarum, Mesorhizobium loti, Borreliella burgdorferi, Brucella melitensis [Martinez-Morales 2003, Conover 2008]

References:
[De Rudder 1999] De Rudder, K.E.E.; Sohlenkamp, C.; Geiger, O. Plant-exuded choline is used for rhizobial membrane lipid biosynthesis by phosphatidylcholine synthase (1999), J. Biol. Chem., 274, 20011-20016.
[Sohlenkamp 2000] Sohlenkamp, C.; de Rudder, K.E.E.; Röhrs, V.; Lopez-Lara, I.M.; Geiger, O. Cloning and characterization of the gene for phosphatidylcholine synthase (2000), J. Biol. Chem., 275, 18919-18925.
[Wilderman 2002] Wilderman, P.J.; Vasil, A.I.; Martin, W.E.; Murphy, R.C.; Vasil, M.L. Pseudomonas aeruginosa synthesizes phosphatidylcholine by use of the phosphatidylcholine synthase pathway (2002), J. Bacteriol., 184, 4792-4799.
[Martinez-Morales 2003] Martinez-Morales, F.; Schobert, M.; Lopez-Lara, I.M.; Geiger, O. Pathways for phosphatidylcholine biosynthesis in bacteria (2003), Microbiology, 149, 3461-3471.
[Wang 2004] Wang, X.G.; Scagliotti, J.P.; Hu, L.T. Phospholipid synthesis in Borrelia burgdorferi: BB0249 and BB0721 encode functional phosphatidylcholine synthase and phosphatidylglycerolphosphate synthase proteins (2004), Microbiology, 150, 391-397.
[Wessel 2006] Wessel, M.; Kluesener, S.; Goedeke, J.; Fritz, C.; Hacker, S.; Narberhaus, F. Virulence of Agrobacterium tumefaciens requires phosphatidylcholine in the bacterial membrane (2006), Mol. Microbiol., 62, 906-915.
[Conover 2008] Conover, G.M.; Martinez-Morales, F.; Heidtman, M.I.; Luo, Z.Q.; Tang, M.; Chen, C.; Geiger, O.; Isberg, R.R. Phosphatidylcholine synthesis is required for optimal function of Legionella pneumophila virulence determinants (2008), Cell. Microbiol., 10, 514-528.
[Solis-Oviedo 2012] Solis-Oviedo, R.L.; Martinez-Morales, F.; Geiger, O.; Sohlenkamp, C. Functional and topological analysis of phosphatidylcholine synthase from Sinorhizobium meliloti (2012), Biochim. Biophys. Acta, 1821, 573-581.
[Geiger 2013] Geiger, O.; Lopez-Lara, I.M.; Sohlenkamp, C. Phosphatidylcholine biosynthesis and function in bacteria (2013), Biochim. Biophys. Acta, 1831, 503-513.
[He 2011] He, H.; Wu, B.; Xiong, M.; Li, Y.; Wu, W.; Wang, X. Gene cloning, structural gene and promoter identification, and active assay of the phosphatidylcholine synthase of Pseudomonas sp. strain 593 (2011), Can. J. Microbiol., 57, 785-794.
[Palusinska-Szysz 2011] Palusinska-Szysz, M.; Janczarek, M.; Kalitynski, R.; Dawidowicz, A.L.; Russa, R. Legionella bozemanae synthesizes phosphatidylcholine from exogenous choline (2011), Microbiol. Res., 166, 87-98.
[Boeris 2012] Boeris, P.S.; Lucchesi, G.I. The phosphatidylcholine synthase of Pseudomonas putida A ATCC 12633 is responsible for the synthesis of phosphatidylcholine, which acts as a temporary reservoir for Al3+ (2012), Microbiology, 158, 1249-1257.
[Aktas 2014] Aktas, M.; Koester, S.; Kizilirmak, S.; Casanova, J.C.; Betz, H.; Fritz, C.; Moser, R.; Yildiz, O.e.; Narberhaus, F. Enzymatic properties and substrate specificity of a bacterial phosphatidylcholine synthase (2014), FEBS J., 281, 3523-3541.
[Palusinska-Szysz 2014] Palusinska-Szysz, M.; Szuster-Ciesielska, A.; Kania, M.; Janczarek, M.; Chmiel, E.; Danikiewicz, W. Legionella dumoffii utilizes exogenous choline for phosphatidylcholine synthesis (2014), Int. J. Mol. Sci., 15, 8256-8279.